CD320 (CD320 molecule)
Signalling relations curated in SPIKE. Organism: Homo sapiens.

Interacts with: RBL1 (Y2H) [PMID 17145710, 17353931]